MNXR159602: L-amino acid N-acyltransferase

Reaction: N-Acetylmethionine + CoA = acetyl-CoA + L-methionine
Not balanced or not checked.
Compounds:
- N-Acetylmethionine (MNXM1092515; biggM:acmet)
- CoA (MNXM727276; chebi:57287), C21H32N7O16P3S, charge -4, SMILES CC(C)(COP(=O)([O-])OP(=O)([O-])OC[C@H]1O[C@@H](N2C=NC3=C2N=CN=C3N)[C@H](O)[C@@H]1OP(=O)([O-])[O-])[C@@H](O)C(=O)NCCC(=O)NCCS
- acetyl-CoA (MNXM1104266; chebi:57288), C23H34N7O17P3S, charge -4, SMILES CC(=O)SCCNC(=O)CCNC(=O)[C@H](O)C(C)(C)COP(=O)([O-])OP(=O)([O-])OC[C@H]1O[C@@H](N2C=NC3=C2N=CN=C3N)[C@H](O)[C@@H]1OP(=O)([O-])[O-]
- L-methionine (MNXM738804; chebi:57844), C5H11NO2S, charge 0, SMILES CSCC[C@H]([NH3+])C(=O)[O-]

The same reaction in each source database:
- BiGG METNA (L-amino acid N-acyltransferase): Coenzyme A + H+ + N-Acetylmethionine = Acetyl-CoA + L-Methionine
